GABA-B_receptor_II_signaling

Organism: multiple species (generic pathway)
Source: PANTHER Pathway P05731

Outcomes:
- Target ion channel: regulated by: PKA {active}
- neuronal function: regulated by: PKA {active}

GABA (gamma-aminobutyric acid) is the major inhibitory neurotransmitter in the central nervous system. It mediates its action through the ionotropic GABA-A and GABA-B receptors. GABA-A receptors form ion channels, while GABA-B receptors are G-protein coupled receptors. This pathway focuses on signaling pathway mediated by GABA-B receptor.
GABA-B receptor are located on both presynaptic and postsynaptic membrane. Presynaptic GABA-B receptors are subdivided into autoreceptors that control GABA release, and heteroreceptors that inhibits all other neurotransmitter release. Upon binding to GABA, the presynaptic GABA-B receptor decreases Ca ion influx by inhibiting voltage-dependent Ca channels, particularly N-type and P/Q type, via beta and gamma subunit of G protein, thus lowering the presynaptic Ca concentration and decreasing neurotransmitter release. Postsynaptic GABA-B receptors induce a slow inhibitory postsynaptic current through the activation of an inward rectifying K channel (GIRK). In addition, recent studies found that synaptic plasticity can be controlled by the cAMP pathway.
GABA-B receptors have been found to play a role in the field of substance abuse or addition. It has been reported that administration of GABA-B agonist, such as baclofen, can reduce patients' craving for cocaine or alcohol. Recently, an association study showed close linkage between several SNPs of GABA B2 receptor and nicotine dependency.
Medline=11311380
Medline=16539894
OMIM=607340
PMID: 11311380
PMID: 16539894

Steps (the source gives no order; links and order are inferred where one step's product is used by another):

(1) Heterodimer association
GABA + GABA-B receptor/ G protein complex [axon terminus] -> GABA-B receptor/ GABA/ G protein complex [axon terminus]
Where:
  GABA-B receptor/ G protein complex = complex of GABA-B receptor, Gi/oalpha, Ggamma, Gbeta
  GABA-B receptor: family of Homo sapiens GABBR2, GABBR1; Bos taurus GABBR1; Canis lupus familiaris GABBR2; Macaca mulatta GABBR1; Mus musculus Gabbr2, Gabbr1; Pan troglodytes GABBR2; Rattus norvegicus Gabbr1, Gabbr2
  Gi/oalpha: family of Homo sapiens GNAI3, GNAI1, GNAO1; Bos taurus GNAI1; Danio rerio gnai1, gnai3, gnaia; Gallus gallus GNAI1; Macaca mulatta GNAO1, GNAI3; Monodelphis domestica GNAI1; Mus musculus Gnai3, Gnai1, Gnao1; Pan troglodytes GNAI3, GNAO1; Rattus norvegicus Gnao1, Gnai3
  Ggamma: family of Homo sapiens GNG7, GNG3, GNG11, GNG4, GNG5, GNGT2, GNG8; Bos taurus GNG11, GNGT2, GNG4, GNG5, GNG3, GNG8, GNG7; Canis lupus familiaris A0A8I3PWP4, GNG8, GNG3; Gallus gallus GNG5; Macaca mulatta GNG4, GNG7, GNG5; Monodelphis domestica GNG4, A0A5F8GE23, GNG8, GNG3; Mus musculus Gng7, Gng10, Gng3, Gng5, Gng4, Gngt2, Gng8, Gng11; Ornithorhynchus anatinus GNG4, GNG7, GNG5; Pan troglodytes GNG3, GNG5, GNG11, GNG4; Rattus norvegicus Gng5, Gng11, Gng3, Gng7, Gng8; Xenopus tropicalis gng3
  Gbeta: family of Homo sapiens GNB3, GNB4, GNB1, GNB2; Bos taurus GNB2, GNB4, GNB1, GNB3; Canis lupus familiaris GNB1, GNB4; Danio rerio gnb4a, gnb1a, gnb1b; Gallus gallus GNB4; Macaca mulatta GNB1, GNB4, GNB3; Monodelphis domestica GNB4, GNB3, GNB1; Mus musculus Gnb2, Gnb1, Gnb3; Ornithorhynchus anatinus GNB1, GNB4; Pan troglodytes GNB3, GNB4, GNB2; Rattus norvegicus Gnb2, Gnb3, Gnb1
  GABA-B receptor/ GABA/ G protein complex = complex of Gi/oalpha, GABA, GABA-B receptor {active}, Ggamma, Gbeta
Followed by: step 2

(2) Dissociation
GABA-B receptor/ GABA/ G protein complex -> Gi/oalpha + Gbetagamma complex + GABA-B receptor/ GABA complex
Compartment: axon terminus
Where:
  Gbetagamma complex = complex of Ggamma, Gbeta
  GABA-B receptor/ GABA complex = complex of GABA-B receptor, GABA
Followed by: step 5, step 3

(3) State transition
AC -> AC {active}
Compartment: axon terminus
Negative regulators: Gi/oalpha
Where:
  AC: family of Homo sapiens ADCY8, ADCY6, ADCY1, ADCY7, ADCY5, ADCY2, ADCY4, ADCY9; Bos taurus ADCY5, ADCY8, ADCY9, ADCY1, ADCY7, ADCY6; Canis lupus familiaris ADCY9, ADCY8, ADCY6; Gallus gallus ADCY9; Macaca mulatta ADCY7, ADCY5, ADCY8, ADCY6, ADCY2, ADCY1; Monodelphis domestica ADCY2, ADCY8; Mus musculus Adcy5, Adcy4, Adcy9, Adcy2, Adcy6, Adcy8, Adcy7, Adcy1; Ornithorhynchus anatinus ADCY2; Pan troglodytes ADCY9, ADCY1, ADCY7, ADCY4, ADCY8; Rattus norvegicus Adcy1, Adcy8, Adcy6, Adcy4, Adcy5, Adcy7
Followed by: step 4

(4) State transition
PKA -> PKA {active}
Compartment: axon terminus
Catalyst: AC {active}
Where:
  PKA: family of Homo sapiens PRKAR1B, PRKAR2B, PRKAR2A, PRKACG, PRKACA, PRKAR1A, PRKACB; Bos taurus PRKAR2A, PRKACA, PRKACB, PRKAR2B, PRKAR1A; Caenorhabditis elegans kin-2; Canis lupus familiaris PRKAR2A, PRKACA, PRKAR2B; Danio rerio prkar1b, prkacab, prkar1aa, prkar1ab, prkacbb; Dictyostelium discoideum pkaC; Gallus gallus PRKAR1B, PRKAR1A; Macaca mulatta PRKACB, PRKAR2B, PRKAR1A, PRKAR2A, PRKACG; Monodelphis domestica F6R7N8, PRKACA; Mus musculus Prkacb, Prkar1a, Prkar1b, Prkx, Prkar2b, Prkaca, Prkar2a; Pan troglodytes PRKAR2B, PRKAR1A, PRKAR2A, PRKACG, PRKACB, PRKACA; Rattus norvegicus Prkar2a, Prkar2b, Prkacb, Prkx, Prkaca
Followed by: Target ion channel, neuronal function

(5) State transition
Ca channel -> Ca channel {active}
Compartment: axon terminus
Negative regulators: Gbetagamma complex
Where:
  Ca channel: family of Homo sapiens CACNA1G, CACNA1A, CACNA1B; Bos taurus CACNA1A, CACNA1B, CACNA1G; Macaca mulatta CACNA1G; Mus musculus Cacna1b, Cacna1a, Cacna1g; Rattus norvegicus Cacna1g, Cacna1b
Followed by: step 6

(6) Transport
Ca2+ -> Ca2+ [axon terminus]
Activated by: Ca channel {active} [axon terminus]

(7) Heterodimer association
GABA-B receptor/ G protein complex [axon terminus] + GABA -> GABA-B receptor/ GABA/ G protein complex [axon terminus]
Followed by: step 8

(8) Dissociation
GABA-B receptor/ GABA/ G protein complex -> GABA-B receptor/ GABA complex + Gi/oalpha + Gbetagamma complex
Compartment: axon terminus
Followed by: step 9

(9) State transition
K channel -> K channel {active}
Compartment: axon terminus
Regulated by: Gbetagamma complex
Where:
  K channel: family of Homo sapiens KCNJ3; Bos taurus KCNJ3; Gallus gallus KCNJ3; Macaca mulatta KCNJ3; Mus musculus Kcnj3; Pan troglodytes KCNJ3; Rattus norvegicus Kcnj3
Followed by: step 10

(10) Transport
K+ [axon terminus] -> K+
Activated by: K channel {active} [axon terminus]

(11) Heterodimer association
Ca2+ [axon terminus] + SNARE Complex [synaptic vesicle] -> Complex (SNARE Complex/Ca2+) [synaptic vesicle]
Where:
  Complex (SNARE Complex/Ca2+) = complex of SNARE Complex {active}, Ca2+
Followed by: step 12

(12) Transport
Neurotransmitter [synaptic vesicle] -> Neurotransmitter
Activated by: Complex (SNARE Complex/Ca2+) [synaptic vesicle]

Participating genes (35): ADCY1, ADCY2, ADCY4, ADCY5, ADCY6, ADCY7, ADCY8, ADCY9, CACNA1A, CACNA1B, CACNA1G, GABBR1, GABBR2, GNAI1, GNAI3, GNAO1, GNB1, GNB2, GNB3, GNB4, GNG11, GNG3, GNG4, GNG5, GNG7, GNG8, GNGT2, KCNJ3, PRKACA, PRKACB, PRKACG, PRKAR1A, PRKAR1B, PRKAR2A, PRKAR2B